A drug

[Efficacy]
* Replenisher (hemoglobin)

Name of this drug: Hemoglobin glutamer-200 (bovine) (USAN)
KEGG drug D04422
Also called: Oxyglobin solution (TN)

[Classification]
* Anatomical Therapeutic Chemical (ATC) classification > B BLOOD AND BLOOD FORMING ORGANS > B05 BLOOD SUBSTITUTES AND PERFUSION SOLUTIONS > B05A BLOOD AND RELATED PRODUCTS > B05AA Blood substitutes and plasma protein fractions > B05AA10 Hemoglobin glutamer (bovine)

[Comment]
* Oxygen carrier for veterinary use
* ATC code: B05AA10
* Chemical structure group: DG00182

[Cross-references]
* CAS: 192230-37-8
* PubChem: 47206298
